TUBA1A
Type: protein
Organism: Homo sapiens
Identifier: Q71U36
Protein name: Tubulin alpha-1A chain

Curated causal relations that act on it:
ATAT1 (Alpha-tubulin N-acetyltransferase 1) stabilizes TUBA1A by acetylation at Lys40 (DGQMPSDkTIGGGDD).
  Evidence (PMID 29703898; in vitro): Alpha-Tubulin acetyltransferase (alphaTAT1) is the major α-tubulin lysine-40 (K40) acetyltransferase in mammals, nematodes, and protozoa, and its activity plays a conserved role in several microtubule-based processes. The tubulin subunits of microtubules are acetylated, and lysine-40 (K40) of the alpha-tubulin subunit has been identified as an important conserved site of microtubule acetylation (6–8). This modification is considered a hallmark of stable, long-lived microtubules

Elongator complex (complex: ELP1, ELP6, ELP2, ELP5, ELP4, ELP3) up-regulates the activity of TUBA1A by acetylation.
  Evidence (PMID 19185337; Homo sapiens, HEK-293 cell): Elongator Subunits Interact with the Microtubules and Are Required for Proper Acetylation of α-Tubulin.

NUMA1 (Nuclear mitotic apparatus protein 1) up-regulates TUBA1A by binding.
  Evidence (PMID 11956313; Homo sapiens): Direct binding of numa to tubulin is mediated by a novel sequence motif in the tail domain that bundles and stabilizes microtubules.

FOXJ1 (Forkhead box protein J1) increases the expression of TUBA1A by transcriptional regulation.
  Evidence (PMID 23822649; Homo sapiens, basal cell): FOXJ1 expression in basal cells induced the expression of a panel of cilia-associated genes, including centrin 2 (CETN2); dynein, axonemal, heavy chain 11 (DNAH11); dynein, axonemal, intermediate chain 1 (DNAI1); dynein, axonemal, light intermediate chain 1 (DNALI1); EF-hand domain, C-terminal, containing 1 (EFHC1); sperm associated antigen 6 (SPAG6); tektin 1 (TEKT1), TEKT2 and tubulin, alpha 1a (TUBA1A; Figure 3C and Additional file 2: Table S1).

vincaleukoblastine sulfate (chemical) down-regulates the activity of TUBA1A by chemical inhibition.
  Evidence (PMID 15579115; Homo sapiens): Tubulin binding molecules have generated considerable interest after the successful introduction of the taxanes into clinical oncology and the widespread use of the vinca alkaloids vincristine and vinblastine. These compounds inhibit cell mitosis by binding to the protein tubulin in the mitotic spindle and preventing polymerization into the MTs.

GDNF (Glial cell line-derived neurotrophic factor) represses the expression of TUBA1A by transcriptional regulation (indirect).
  Evidence (PMID 15212950; Rattus norvegicus, neural stem cell): We characterize the network of 43 genes induced by GDNF overproduction of neuronal progenitor cells (ST14A), which mainly regulate migration and differentiation of neuronal progenitor cells. GDNF down-regulates doublecortin, Paf-ah1b (Lis1), dynamin, and a-tubulin, which are involved in neocortical lamination and cytoskeletal reorganization.

TTL (Tubulin--tyrosine ligase) down-regulates TUBA1A by tyrosination.
  Evidence (PMID 22020298; Homo sapiens): Tubulin tyrosine ligase (ttl) adds a c-terminal tyr to __tubulin as part of a tyrosination/detyrosination cycle present in most eukaryotic cells. / ttl inhibits spontaneous tubulin polymerization